Organism: Homo sapiens

Steps:

Step 1: Binding
Equation: adenylate cyclase [integral component of plasma membrane] + G alpha s_GTP [plasma membrane] -> adenylate cyclase:G alpha s_GTP [plasma membrane]
Where:
  adenylate cyclase: any of ADCY5, ADCY7, ADCY1, ADCY9, ADCY6, ADCY10, ADCY8, ADCY4, ADCY2, ADCY3
  G alpha s_GTP = complex of G alpha s, GTP
  G alpha s: any of GNAS
  adenylate cyclase:G alpha s_GTP = complex of adenylate cyclase, G alpha s_GTP
References, PMID: 14734786

Members (11): ADCY1, ADCY10, ADCY2, ADCY3, ADCY4, ADCY5, ADCY6, ADCY7, ADCY8, ADCY9, GNAS

Name of the pathway: Adenylate cyclase activation signaling ( GPCR signaling (G alpha i) )
INOH (Pathway Commons 12) P89; GO: activation of adenylate cyclase activity (GO:0007190)

References, PMID: 14734786